Caption: This figure shows the modules that could be used to describe interactions between the growth factor and β-adrenergic receptor pathways. The growth factor signaling pathway is divided into two modules (the red box and the green box). Such modularity divides this pathway by their location within different subcellular regions. All members of the red box are functional at the plasma membrane while the members of the green box are cytoplasmic. At a functional level, the reactions in the red box specify how EGF binding to its receptor regulates activation of Ras while the reactions in the green box specify how the activated Ras regulates MAPK phosphorylation. The gray box provides a counter point to the organizational logic of the red and green boxes. Here the module spans reactions from the membrane to the cytoplasm, from the β-adrenergic receptor agonist isoproternol to the small G protein Rap1 in the cytoplasm. This modular arrangement provides a facile way of understanding how β-adrenergic receptor stimulation could inhibit or augment EGF activation of MAP-kinase. Comparison of Figures 1A and 1B are crucial for understanding the necessity of specifying the isoforms of the components within the modules to understand regulatory behavior. When the major isoform is C-Raf, the interactions between the EGF receptor pathway and β-adrenergic receptor pathway are antagonistic since Rap1 sequesters but does not activate C-Raf (Figure 1A). In contrast, B-Raf is activated both by Ras and Rap1. Here, the two pathways are additive or synergistic in activating MAP-kinase (Figure 1B).
Paper: Modeling Cell Signaling Networks. Narat J. Eungdamrong, et al. Biol Cell. ;96(5):355-362. PMC3620715, Fig. 1
Pathway figure: Interactions between the growth factor and β-adrenergic receptor pathways
